Caption: Schematic summarizing the oxidative stress mediated apoptotic pathway through which manganese causes the dopaminergic cell death and is involved in neurotoxic effects. Mn enters neuronal cells via transferrin/DMT1 receptor. Inside cell, Mn primarily gets accumulated in mitochondria causing inhibition of complex I/II and F1ATPase and interferes with Ca2+ activated ATP production. This resulted in loss of mitochondrial potential with release of Cyt C. Mitochondrial dysfunction also causes the generation of oxidative stress (ROS/RNS). The oxidative stress resulting from dopamine autooxidation causes damage to DNA/RNA/protein/lipid and releases inflammatory mediators that activate ERK/MAPK pathway. Activated kinase phosphorylates FoxO, preventing its translocation to nucleus and activation of antioxidant enzyme genes. Mn may also cause the endoplasmic reticulum (ER) stress that resulted in activation of caspase-12 through unfolded protein response. Caspase-12 may further activate the other downstream multiple caspases which culminates in apoptotic cell death. Cyt C released upon mitochondrial damage activates caspase-3, a critical regulator of apoptosis. Caspase-3 proteolytically activates the protein kinase C δ (PKCδ) that again can activate ERK/MAPK pathway or on translocation to nucleus causes the expression of proapoptotic genes, resulting in mitochondrial mediated apoptotic cell death. Protein phosphatase 2A is a downstream substrate for PKCδ; activation of PP2A reduces the activity of tyrosine hydroxylase, inhibiting the dopamine production.
Paper: Potential Role of Epigenetic Mechanism in Manganese Induced Neurotoxicity. Prashant Tarale, et al. Biomed Res Int. 2016;2016:2548792. PMC4899583, F2
Pathway figure: Schematic summarizing the oxidative stress mediated apoptotic pathway through which manganese causes the dopaminergic cell death and is involved in neurotoxic effects
